Complex: ANGPTL4-LRP6-SDC4 complex
Species: Homo sapiens
Database: CORUM
Description: ANGPTL4 as a Wnt signaling antagonist binds to syndecans and forms a ternary complex with the Wnt co-receptor Lipoprotein receptor-related protein 6 (LRP6). This protein complex is internalized via clathrin-mediated endocytosis and degraded in lysosomes, leading to attenuation of Wnt/beta-catenin signaling (PMID:29017031).
Functions: regulation of canonical Wnt signaling pathway
Cell line: HepG2 cells
Purification: pull down
Reference: PMID 29017031

Subunits (3):
- ANGPTL4 (angiopoietin like 4): Angiopoietin-related protein 4
- LRP6 (LDL receptor related protein 6): Low-density lipoprotein receptor-related protein 6
- SDC4 (syndecan 4): Syndecan-4
